A KEGG ortholog group

[Reactions catalysed]
  GDP-mannose + D-Fructose 6-phosphate <=> GDP + beta-D-Fructofuranosyl-alpha-D-mannopyranoside 6F-phosphate (R08947)

[Functional classification]
  KEGG Orthology (KO) > Not Included in Pathway or Brite > Unclassified: metabolism > Enzymes with EC numbers
  Enzymes > 2. Transferases > 2.4  Glycosyltransferases > 2.4.1  Hexosyltransferases > 2.4.1.246  this ortholog

The ortholog described above: mannosylfructose-phosphate synthase
KEGG ortholog K13058
Symbol: mfpsA
EC: 2.4.1.246

[References]
  Torres LL and Salerno GL. A metabolic pathway leading to mannosylfructose biosynthesis in Agrobacterium tumefaciens uncovers a family of mannosyltransferases. Proc Natl Acad Sci U S A 104:14318-23 (2007) doi:10.1073/pnas.0706709104
